MAPK13: pathway-derived functional interactions
Reactome functional interaction network. Organism: Homo sapiens.

MAPK13 acts on [activation] MAPT, STMN1.
MAPK13 acts on [catalysis] DDIT3, FOS, MAX, MEF2C, MKNK1, MKNK2, MYC, PLA2G4A, TP53, TP63, TP73.
MAPK13 is acted on by [activation] MAP2K3.
MAPK13 is acted on by [catalysis] CDC42, FYN, KDR, MAP2K4, NCK1, NCK2, PAK2, SRC, VEGFA.
MAPK13 is functionally linked, without direction, to [activation, catalysis, inhibition] EEF2K.
MAPK13 is functionally linked, without direction, to [catalysis, inhibition] DUSP10.